MNXR145931: reaction in the MetaNetX namespace

Reaction: 2 Tetra-methyl octacosanoate (MNXM5940) + Phthiocerol A (MNXM740022) = Phthiocerol dimycocerosate A (Mtb) (MNXM7674) + 2 H2O (WATER)
Not balanced or not checked.
Compounds:
- Tetra-methyl octacosanoate (MNXM5940; biggM:tamocta)
- Phthiocerol A (MNXM740022; biggM:phthiocerol)
- Phthiocerol dimycocerosate A (Mtb) (MNXM7674; biggM:pdima)
- H2O (WATER; mnx:WATER), H2O, charge 0, SMILES [H]O[H]

The same reaction in each source database:
- BiGG PDIMAS: 2 H2O H2O + Phthiocerol dimycocerosate A (Mtb) = 2 H+ + 2 Tetra-methyl octacosanoate + Phthiocerol A
